tauromuricholic acid
organism not stated, Comparative Toxicogenomics Database, MeSH C037351

Tauromuricholic acid results in increased expression of:
- ICAM1 (PMID 24742700)
